# Troriluzole
KEGG drug group DG03011

Members:
* D11414  Troriluzole (USAN)
* D11415  Troriluzole hydrochloride (USAN)

Comment:
* ATC code: N07XX23
